Protoporphyrin-IX biosynthesis in Glycine max (Soybean) (Glycine hispida)

Class: Porphyrin-containing compound metabolism

Sub-pathway: 5-aminolevulinate from L-glutamyl-tRNA(Glu)
Step 2 of 2: Glutamate-1-semialdehyde 2,1-aminomutase, chloroplastic, gene GSA1, UniProt P45621, EC 5.4.3.8
  (S)-4-amino-5-oxopentanoate = 5-aminolevulinate [RHEA:14265]
  Cofactors: pyridoxal 5'-phosphate
  Location: Plastid, chloroplast

Sub-pathway: coproporphyrinogen-III from 5-aminolevulinate
Step 1 of 4: Delta-aminolevulinic acid dehydratase, chloroplastic, gene HEMB, UniProt P43210, EC 4.2.1.24
  2 5-aminolevulinate = porphobilinogen + 2 H2O + H(+) [RHEA:24064]
  Cofactors: Mg(2+)
  Location: Plastid, chloroplast
  Function: Is committed to plant tetrapyrrole synthesis.
  Function: Catalyzes an early step in the biosynthesis of tetrapyrroles. Binds two molecules of 5-aminolevulinate per subunit, each at a distinct site, and catalyzes their condensation to form porphobilinogen (By similarity).

Sub-pathway: protoporphyrinogen-IX from coproporphyrinogen-III (O2 route)
Step 1 of 1: Oxygen-dependent coproporphyrinogen-III oxidase, chloroplastic, gene CPX, UniProt P35055, EC 1.3.3.3
  coproporphyrinogen III + O2 + 2 H(+) = protoporphyrinogen IX + 2 CO2 + 2 H2O [RHEA:18257]
  Regulation: Probably regulated by oxygen tension.
  Location: Plastid, chloroplast
  Function: Involved in the heme and chlorophyll biosynthesis. Catalyzes the aerobic oxidative decarboxylation of propionate groups of rings A and B of coproporphyrinogen-III to yield the vinyl groups in protoporphyrinogen-IX (By similarity).
